A mathematical model (Mammalia)

344. Ca dissociating from CamR_Ca3_ACD_PP2B site D : CamR_Ca3_ACD_PP2B => CamR_Ca2_AC_PP2B + Ca
   rate = Spine * K_CamR_Ca_D_off * CamR_Ca3_ACD_PP2B
345. Ca dissociating from CamR_Ca3_BCD_PP2B site B : CamR_Ca3_BCD_PP2B => CamR_Ca2_CD_PP2B + Ca
   rate = Spine * K_CamR_Ca_B_off * CamR_Ca3_BCD_PP2B
346. Ca dissociating from CamR_Ca3_BCD_PP2B site C : CamR_Ca3_BCD_PP2B => CamR_Ca2_BD_PP2B + Ca
   rate = Spine * K_CamR_Ca_C_off * CamR_Ca3_BCD_PP2B
347. Ca dissociating from CamR_Ca3_BCD_PP2B site D : CamR_Ca3_BCD_PP2B => CamR_Ca2_BC_PP2B + Ca
   rate = Spine * K_CamR_Ca_D_off * CamR_Ca3_BCD_PP2B
348. Ca binding to CamR_Ca3_ABC_PP2B site D : CamR_Ca3_ABC_PP2B + Ca => CamR_Ca4_ABCD_PP2B
   rate = Spine * K_Cam_Ca_on * CamR_Ca3_ABC_PP2B * Ca
349. Ca binding to CamR_Ca3_ABD_PP2B site C : CamR_Ca3_ABD_PP2B + Ca => CamR_Ca4_ABCD_PP2B
   rate = Spine * K_Cam_Ca_on * CamR_Ca3_ABD_PP2B * Ca
350. Ca binding to CamR_Ca3_ACD_PP2B site B : CamR_Ca3_ACD_PP2B + Ca => CamR_Ca4_ABCD_PP2B
   rate = Spine * K_Cam_Ca_on * CamR_Ca3_ACD_PP2B * Ca
351. Ca binding to CamR_Ca3_BCD_PP2B site A : CamR_Ca3_BCD_PP2B + Ca => CamR_Ca4_ABCD_PP2B
   rate = Spine * K_Cam_Ca_on * CamR_Ca3_BCD_PP2B * Ca
352. Ca dissociating from CamR_Ca4_ABCD_PP2B site A : CamR_Ca4_ABCD_PP2B => CamR_Ca3_BCD_PP2B + Ca
   rate = Spine * K_CamR_Ca_A_off * CamR_Ca4_ABCD_PP2B
353. Ca dissociating from CamR_Ca4_ABCD_PP2B site B : CamR_Ca4_ABCD_PP2B => CamR_Ca3_ACD_PP2B + Ca
   rate = Spine * K_CamR_Ca_B_off * CamR_Ca4_ABCD_PP2B
354. Ca dissociating from CamR_Ca4_ABCD_PP2B site C : CamR_Ca4_ABCD_PP2B => CamR_Ca3_ABD_PP2B + Ca
   rate = Spine * K_CamR_Ca_C_off * CamR_Ca4_ABCD_PP2B
355. Ca dissociating from CamR_Ca4_ABCD_PP2B site D : CamR_Ca4_ABCD_PP2B => CamR_Ca3_ABC_PP2B + Ca
   rate = Spine * K_CamR_Ca_D_off * CamR_Ca4_ABCD_PP2B
356. Ca dissociating from CamR_Ca1_CamKII site B : CamR_Ca1_B_CaMKII => CamR_CaMKII + Ca
   rate = Spine * K_CamR_Ca_B_off * CamR_Ca1_B_CaMKII
357. Ca dissociating from CamT_Ca3_ABC site C : CamT_Ca3_ABC => CamT_Ca2_AB + Ca
   rate = Spine * K_CamT_Ca_C_off * CamT_Ca3_ABC
358. CamR_CaMKII Phosphorylation : CamR_CaMKII => CamR_CaMKIIp
   rate = Spine * K_CaMKII_autoPhosphorylation * CamR_CaMKII
359. CamR_Ca1_A_CaMKII phosphorylation   : CamR_Ca1_A_CaMKII => CamR_Ca1_A_CaMKIIp
   rate = Spine * K_CaMKII_autoPhosphorylation * CamR_Ca1_A_CaMKII
360. CamR_Ca1_B_CaMKII Phosphorylation  : CamR_Ca1_B_CaMKII => CamR_Ca1_B_CaMKIIp
   rate = Spine * K_CaMKII_autoPhosphorylation * CamR_Ca1_B_CaMKII
361. CamR_Ca1_C_CaMKII phosphorylation   : CamR_Ca1_C_CaMKII => CamR_Ca1_C_CaMKIIp
   rate = Spine * K_CaMKII_autoPhosphorylation * CamR_Ca1_C_CaMKII
362. CamR_Ca1_D_CaMKII phosphorylation   : CamR_Ca1_D_CaMKII => CamR_Ca1_D_CaMKIIp
   rate = Spine * K_CaMKII_autoPhosphorylation * CamR_Ca1_D_CaMKII
363. CamR_Ca2_AB_CaMKII phosphorylation   : CamR_Ca2_AB_CaMKII => CamR_Ca2_AB_CaMKIIp
   rate = Spine * K_CaMKII_autoPhosphorylation * CamR_Ca2_AB_CaMKII
364. CamR_Ca2_AC_CaMKII phosphorylation   : CamR_Ca2_AC_CaMKII => CamR_Ca2_AC_CaMKIIp
   rate = Spine * K_CaMKII_autoPhosphorylation * CamR_Ca2_AC_CaMKII
365. CamR_Ca2_AD_CaMKII phosphorylation   : CamR_Ca2_AD_CaMKII => CamR_Ca2_AD_CaMKIIp
   rate = Spine * K_CaMKII_autoPhosphorylation * CamR_Ca2_AD_CaMKII
366. CamR_Ca2_BC_CaMKII phosphorylation   : CamR_Ca2_BC_CaMKII => CamR_Ca2_BC_CaMKIIp
   rate = Spine * K_CaMKII_autoPhosphorylation * CamR_Ca2_BC_CaMKII
367. CamR_Ca2_BD_CaMKII phosphorylation   : CamR_Ca2_BD_CaMKII => CamR_Ca2_BD_CaMKIIp
   rate = Spine * K_CaMKII_autoPhosphorylation * CamR_Ca2_BD_CaMKII
368. CamR_Ca2_CD_CaMKII phosphorylation   : CamR_Ca2_CD_CaMKII => CamR_Ca2_CD_CaMKIIp
   rate = Spine * K_CaMKII_autoPhosphorylation * CamR_Ca2_CD_CaMKII
369. CamR_Ca3_ABC_CaMKII phosphorylation   : CamR_Ca3_ABC_CaMKII => CamR_Ca3_ABC_CaMKIIp
   rate = Spine * K_CaMKII_autoPhosphorylation * CamR_Ca3_ABC_CaMKII
370. CamR_Ca3_ABD_CaMKII phosphorylation   : CamR_Ca3_ABD_CaMKII => CamR_Ca3_ABD_CaMKIIp
   rate = Spine * K_CaMKII_autoPhosphorylation * CamR_Ca3_ABD_CaMKII
371. CamR_Ca3_ACD_CaMKII phosphorylation   : CamR_Ca3_ACD_CaMKII => CamR_Ca3_ACD_CaMKIIp
   rate = Spine * K_CaMKII_autoPhosphorylation * CamR_Ca3_ACD_CaMKII
372. CamR_Ca3_BCD_CaMKII phosphorylation   : CamR_Ca3_BCD_CaMKII => CamR_Ca3_BCD_CaMKIIp
   rate = Spine * K_CaMKII_autoPhosphorylation * CamR_Ca3_BCD_CaMKII
373. CamR_Ca4_ABCD_CaMKII phosphorylation   : CamR_Ca4_ABCD_CaMKII => CamR_Ca4_ABCD_CaMKIIp
   rate = Spine * K_CaMKII_autoPhosphorylation * CamR_Ca4_ABCD_CaMKII
374. CaMKIIp binding to CamR : CamR + CaMKIIp => CamR_CaMKIIp
   rate = Spine * K_CamR_CaMKII_p_on * CamR * CaMKIIp
375. CaMKIIp dissociating from CamR_CaMKIIp : CamR_CaMKIIp => CamR + CaMKIIp
   rate = Spine * K_CamR_CaMKIIp_off * CamR_CaMKIIp
376. CaMKIIp binding to CamR_Ca1_A : CamR_Ca1_A + CaMKIIp => CamR_Ca1_A_CaMKIIp
   rate = Spine * K_CamR_CaMKII_p_on * CamR_Ca1_A * CaMKIIp
377. CaMKIIp dissociating from CamR_Ca1_A_CaMKIIp : CamR_Ca1_A_CaMKIIp => CamR_Ca1_A + CaMKIIp
   rate = Spine * K_CamR_CaMKIIp_off * CamR_Ca1_A_CaMKIIp
378. CaMKIIp binding to CamR_Ca1_B : CamR_Ca1_B + CaMKIIp => CamR_Ca1_B_CaMKIIp
   rate = Spine * K_CamR_CaMKII_p_on * CamR_Ca1_B * CaMKIIp
379. CaMKIIp dissociating from CamR_Ca1_B_CaMKIIp : CamR_Ca1_B_CaMKIIp => CamR_Ca1_B + CaMKIIp
   rate = Spine * K_CamR_CaMKIIp_off * CamR_Ca1_B_CaMKIIp
380. CaMKIIp binding to CamR_Ca1_C : CamR_Ca1_C + CaMKIIp => CamR_Ca1_C_CaMKIIp
   rate = Spine * K_CamR_CaMKII_p_on * CamR_Ca1_C * CaMKIIp
381. CaMKIIp dissociating from CamR_Ca1_C_CaMKIIp : CamR_Ca1_C_CaMKIIp => CamR_Ca1_C + CaMKIIp
   rate = Spine * K_CamR_CaMKIIp_off * CamR_Ca1_C_CaMKIIp
382. CaMKIIp binding to CamR_Ca1_D : CamR_Ca1_D + CaMKIIp => CamR_Ca1_D_CaMKIIp
   rate = Spine * K_CamR_CaMKII_p_on * CamR_Ca1_D * CaMKIIp
383. CaMKIIp dissociating from CamR_Ca1_D_CaMKIIp : CamR_Ca1_D_CaMKIIp => CamR_Ca1_D + CaMKIIp
   rate = Spine * K_CamR_CaMKIIp_off * CamR_Ca1_D_CaMKIIp
384. CaMKIIp binding to CamR_Ca2_AB : CamR_Ca2_AB + CaMKIIp => CamR_Ca2_AB_CaMKIIp
   rate = Spine * K_CamR_CaMKII_p_on * CamR_Ca2_AB * CaMKIIp
385. CaMKIIp dissociating from CamR_Ca2_AB_CaMKIIp : CamR_Ca2_AB_CaMKIIp => CamR_Ca2_AB + CaMKIIp
   rate = Spine * K_CamR_CaMKIIp_off * CamR_Ca2_AB_CaMKIIp
386. CaMKIIp binding to CamR_Ca2_AC : CamR_Ca2_AC + CaMKIIp => CamR_Ca2_AC_CaMKIIp
   rate = Spine * K_CamR_CaMKII_p_on * CamR_Ca2_AC * CaMKIIp
387. CaMKIIp dissociating from CamR_Ca2_AC_CaMKIIp : CamR_Ca2_AC_CaMKIIp => CamR_Ca2_AC + CaMKIIp
   rate = Spine * K_CamR_CaMKIIp_off * CamR_Ca2_AC_CaMKIIp
388. CaMKIIp binding to CamR_Ca2_AD : CamR_Ca2_AD + CaMKIIp => CamR_Ca2_AD_CaMKIIp
   rate = Spine * K_CamR_CaMKII_p_on * CamR_Ca2_AD * CaMKIIp
389. CaMKIIp dissociating from CamR_Ca2_AD_CaMKIIp : CamR_Ca2_AD_CaMKIIp => CamR_Ca2_AD + CaMKIIp
   rate = Spine * K_CamR_CaMKIIp_off * CamR_Ca2_AD_CaMKIIp
390. CaMKIIp binding to CamR_Ca2_BC : CamR_Ca2_BC + CaMKIIp => CamR_Ca2_BC_CaMKIIp
   rate = Spine * K_CamR_CaMKII_p_on * CamR_Ca2_BC * CaMKIIp
391. CaMKIIp dissociating from CamR_Ca2_BC_CaMKIIp : CamR_Ca2_BC_CaMKIIp => CamR_Ca2_BC + CaMKIIp
   rate = Spine * K_CamR_CaMKIIp_off * CamR_Ca2_BC_CaMKIIp
392. CaMKIIp binding to CamR_Ca2_BD : CamR_Ca2_BD + CaMKIIp => CamR_Ca2_BD_CaMKIIp
   rate = Spine * K_CamR_CaMKII_p_on * CamR_Ca2_BD * CaMKIIp
393. CaMKIIp dissociating from CamR_Ca2_BD_CaMKIIp : CamR_Ca2_BD_CaMKIIp => CamR_Ca2_BD + CaMKIIp
   rate = Spine * K_CamR_CaMKIIp_off * CamR_Ca2_BD_CaMKIIp
394. CaMKIIp binding to CamR_Ca2_CD : CamR_Ca2_CD + CaMKIIp => CamR_Ca2_CD_CaMKIIp
   rate = Spine * K_CamR_CaMKII_p_on * CamR_Ca2_CD * CaMKIIp
395. CaMKIIp dissociating from CamR_Ca2_CD_CaMKIIp : CamR_Ca2_CD_CaMKIIp => CamR_Ca2_CD + CaMKIIp
   rate = Spine * K_CamR_CaMKIIp_off * CamR_Ca2_CD_CaMKIIp
396. CaMKIIp binding to CamR_Ca3_ABC : CamR_Ca3_ABC + CaMKIIp => CamR_Ca3_ABC_CaMKIIp
   rate = Spine * K_CamR_CaMKII_p_on * CamR_Ca3_ABC * CaMKIIp
397. CaMKIIp dissociating from CamR_Ca3_ABC_CaMKIIp : CamR_Ca3_ABC_CaMKIIp => CamR_Ca3_ABC + CaMKIIp
   rate = Spine * K_CamR_CaMKIIp_off * CamR_Ca3_ABC_CaMKIIp
398. CaMKIIp binding to CamR_Ca3_ABD : CamR_Ca3_ABD + CaMKIIp => CamR_Ca3_ABD_CaMKIIp
   rate = Spine * K_CamR_CaMKII_p_on * CamR_Ca3_ABD * CaMKIIp
399. CaMKIIp dissociating from CamR_Ca3_ABD_CaMKIIp : CamR_Ca3_ABD_CaMKIIp => CamR_Ca3_ABD + CaMKIIp
   rate = Spine * K_CamR_CaMKIIp_off * CamR_Ca3_ABD_CaMKIIp
400. CaMKIIp binding to CamR_Ca3_ACD : CamR_Ca3_ACD + CaMKIIp => CamR_Ca3_ACD_CaMKIIp
   rate = Spine * K_CamR_CaMKII_p_on * CamR_Ca3_ACD * CaMKIIp
401. CaMKIIp dissociating from CamR_Ca3_ACD_CaMKIIp : CamR_Ca3_ACD_CaMKIIp => CamR_Ca3_ACD + CaMKIIp
   rate = Spine * K_CamR_CaMKIIp_off * CamR_Ca3_ACD_CaMKIIp
402. CaMKIIp binding to CamR_Ca3_BCD : CamR_Ca3_BCD + CaMKIIp => CamR_Ca3_BCD_CaMKIIp
   rate = Spine * K_CamR_CaMKII_p_on * CamR_Ca3_BCD * CaMKIIp
403. CaMKIIp dissociating from CamR_Ca3_BCD_CaMKIIp : CamR_Ca3_BCD_CaMKIIp => CamR_Ca3_BCD + CaMKIIp
   rate = Spine * K_CamR_CaMKIIp_off * CamR_Ca3_BCD_CaMKIIp
404. CaMKIIp binding to CamR_Ca4_ABCD : CamR_Ca4_ABCD + CaMKIIp => CamR_Ca4_ABCD_CaMKIIp
   rate = Spine * K_CamR_CaMKII_p_on * CamR_Ca4_ABCD * CaMKIIp
405. CaMKIIp dissociating from CamR_Ca4_ABCD_CaMKIIp : CamR_Ca4_ABCD_CaMKIIp => CamR_Ca4_ABCD + CaMKIIp
   rate = Spine * K_CamR_CaMKIIp_off * CamR_Ca4_ABCD_CaMKIIp
406. Ca binding to CamR_CaMKIIp site A : CamR_CaMKIIp + Ca => CamR_Ca1_A_CaMKIIp
   rate = Spine * K_Cam_Ca_on * CamR_CaMKIIp * Ca
407. Ca binding to CamR_CaMKIIp site B : CamR_CaMKIIp + Ca => CamR_Ca1_B_CaMKIIp
   rate = Spine * K_Cam_Ca_on * CamR_CaMKIIp * Ca
408. Ca binding to CamR_CaMKIIp site C : CamR_CaMKIIp + Ca => CamR_Ca1_C_CaMKIIp
   rate = Spine * K_Cam_Ca_on * CamR_CaMKIIp * Ca
409. Ca binding to CamR_CaMKIIp site D : CamR_CaMKIIp + Ca => CamR_Ca1_D_CaMKIIp
   rate = Spine * K_Cam_Ca_on * CamR_CaMKIIp * Ca
410. Ca dissociating from CamR_Ca1_A_CaMKIIp site A : CamR_Ca1_A_CaMKIIp => CamR_CaMKIIp + Ca
   rate = Spine * K_CamR_Ca_A_off * CamR_Ca1_A_CaMKIIp
411. Ca dissociating from CamR_Ca1_B_CaMKIIp site B : CamR_Ca1_B_CaMKIIp => CamR_CaMKIIp + Ca
   rate = Spine * K_CamR_Ca_B_off * CamR_Ca1_B_CaMKIIp
412. Ca dissociating from CamR_Ca1_C_CaMKIIp site C : CamR_Ca1_C_CaMKIIp => CamR_CaMKIIp + Ca
   rate = Spine * K_CamR_Ca_C_off * CamR_Ca1_C_CaMKIIp
413. Ca dissociating from CamR_Ca1_D_CaMKIIp site D : CamR_Ca1_D_CaMKIIp => CamR_CaMKIIp + Ca
   rate = Spine * K_CamR_Ca_D_off * CamR_Ca1_D_CaMKIIp
414. Ca binding to CamR_Ca1_A_CaMKIIp site B : CamR_Ca1_A_CaMKIIp + Ca => CamR_Ca2_AB_CaMKIIp
   rate = Spine * K_Cam_Ca_on * CamR_Ca1_A_CaMKIIp * Ca
415. Ca binding to CamR_Ca1_A_CaMKIIp site C : CamR_Ca1_A_CaMKIIp + Ca => CamR_Ca2_AC_CaMKIIp
   rate = Spine * K_Cam_Ca_on * CamR_Ca1_A_CaMKIIp * Ca
416. Ca binding to CamR_Ca1_A_CaMKIIp site D : CamR_Ca1_A_CaMKIIp + Ca => CamR_Ca2_AD_CaMKIIp
   rate = Spine * K_Cam_Ca_on * CamR_Ca1_A_CaMKIIp * Ca
417. Ca binding to CamR_Ca1_B_CaMKIIp site A : CamR_Ca1_B_CaMKIIp + Ca => CamR_Ca2_AB_CaMKIIp
   rate = Spine * K_Cam_Ca_on * CamR_Ca1_B_CaMKIIp * Ca
418. Ca binding to CamR_Ca1_B_CaMKIIp site C : CamR_Ca1_B_CaMKIIp + Ca => CamR_Ca2_BC_CaMKIIp
   rate = Spine * K_Cam_Ca_on * CamR_Ca1_B_CaMKIIp * Ca
419. Ca binding to CamR_Ca1_B_CaMKIIp site D : CamR_Ca1_B_CaMKIIp + Ca => CamR_Ca2_BD_CaMKIIp
   rate = Spine * K_Cam_Ca_on * CamR_Ca1_B_CaMKIIp * Ca
420. Ca binding to CamR_Ca1_C_CaMKIIp site A : CamR_Ca1_C_CaMKIIp + Ca => CamR_Ca2_AC_CaMKIIp
   rate = Spine * K_Cam_Ca_on * CamR_Ca1_C_CaMKIIp * Ca
421. Ca binding to CamR_Ca1_C_CaMKIIp site B : CamR_Ca1_C_CaMKIIp + Ca => CamR_Ca2_BC_CaMKIIp
   rate = Spine * K_Cam_Ca_on * CamR_Ca1_C_CaMKIIp * Ca
422. Ca binding to CamR_Ca1_C_CaMKIIp site D : CamR_Ca1_C_CaMKIIp + Ca => CamR_Ca2_CD_CaMKIIp
   rate = Spine * K_Cam_Ca_on * CamR_Ca1_C_CaMKIIp * Ca
423. Ca binding to CamR_Ca1_D_CaMKIIp site A : CamR_Ca1_D_CaMKIIp + Ca => CamR_Ca2_AD_CaMKIIp
   rate = Spine * K_Cam_Ca_on * CamR_Ca1_D_CaMKIIp * Ca
424. Ca binding to CamR_Ca1_D_CaMKIIp site B : CamR_Ca1_D_CaMKIIp + Ca => CamR_Ca2_BD_CaMKIIp
   rate = Spine * K_Cam_Ca_on * CamR_Ca1_D_CaMKIIp * Ca
425. Ca binding to CamR_Ca1_D_CaMKIIp site C : CamR_Ca1_D_CaMKIIp + Ca => CamR_Ca2_CD_CaMKIIp
   rate = Spine * K_Cam_Ca_on * CamR_Ca1_D_CaMKIIp * Ca
426. Ca dissociating from CamR_Ca2_AB_CaMKIIp site A : CamR_Ca2_AB_CaMKIIp => CamR_Ca1_B_CaMKIIp + Ca
   rate = Spine * K_CamR_Ca_A_off * CamR_Ca2_AB_CaMKIIp
427. Ca dissociating from CamR_Ca2_AB_CaMKIIp site B : CamR_Ca2_AB_CaMKIIp => CamR_Ca1_A_CaMKIIp + Ca
   rate = Spine * K_CamR_Ca_B_off * CamR_Ca2_AB_CaMKIIp
428. Ca dissociating from CamR_Ca2_AC_CaMKIIp site A : CamR_Ca2_AC_CaMKIIp => CamR_Ca1_C_CaMKIIp + Ca
   rate = Spine * K_CamR_Ca_A_off * CamR_Ca2_AC_CaMKIIp
429. Ca dissociating from CamR_Ca2_AC_CaMKIIp site C : CamR_Ca2_AC_CaMKIIp => CamR_Ca1_A_CaMKIIp + Ca
   rate = Spine * K_CamR_Ca_C_off * CamR_Ca2_AC_CaMKIIp
430. Ca dissociating from CamR_Ca2_AD_CaMKIIp site A : CamR_Ca2_AD_CaMKIIp => CamR_Ca1_D_CaMKIIp + Ca
   rate = Spine * K_CamR_Ca_A_off * CamR_Ca2_AD_CaMKIIp
431. Ca dissociating from CamR_Ca2_AD_CaMKIIp site D : CamR_Ca2_AD_CaMKIIp => CamR_Ca1_A_CaMKIIp + Ca
   rate = Spine * K_CamR_Ca_D_off * CamR_Ca2_AD_CaMKIIp
432. Ca dissociating from CamR_Ca2_BC_CaMKIIp site B : CamR_Ca2_BC_CaMKIIp => CamR_Ca1_C_CaMKIIp + Ca
   rate = Spine * K_CamR_Ca_B_off * CamR_Ca2_BC_CaMKIIp
433. Ca dissociating from CamR_Ca2_BC_CaMKIIp site C : CamR_Ca2_BC_CaMKIIp => CamR_Ca1_B_CaMKIIp + Ca
   rate = Spine * K_CamR_Ca_C_off * CamR_Ca2_BC_CaMKIIp
434. Ca dissociating from CamR_Ca2_BD_CaMKIIp site B : CamR_Ca2_BD_CaMKIIp => CamR_Ca1_D_CaMKIIp + Ca
   rate = Spine * K_CamR_Ca_B_off * CamR_Ca2_BD_CaMKIIp
435. Ca dissociating from CamR_Ca2_BD_CaMKIIp site D : CamR_Ca2_BD_CaMKIIp => CamR_Ca1_B_CaMKIIp + Ca
   rate = Spine * K_CamR_Ca_D_off * CamR_Ca2_BD_CaMKIIp
436. Ca dissociating from CamR_Ca2_CD_CaMKIIp site C : CamR_Ca2_CD_CaMKIIp => CamR_Ca1_D_CaMKIIp + Ca
   rate = Spine * K_CamR_Ca_C_off * CamR_Ca2_CD_CaMKIIp
437. Ca dissociating from CamR_Ca2_CD_CaMKIIp site D : CamR_Ca2_CD_CaMKIIp => CamR_Ca1_C_CaMKIIp + Ca
   rate = Spine * K_CamR_Ca_D_off * CamR_Ca2_CD_CaMKIIp
438. Ca binding to CamR_Ca2_AB_CaMKIIp site C : CamR_Ca2_AB_CaMKIIp + Ca => CamR_Ca3_ABC_CaMKIIp
   rate = Spine * K_Cam_Ca_on * CamR_Ca2_AB_CaMKIIp * Ca
439. Ca binding to CamR_Ca2_AB_CaMKIIp site D : CamR_Ca2_AB_CaMKIIp + Ca => CamR_Ca3_ABD_CaMKIIp
   rate = Spine * K_Cam_Ca_on * CamR_Ca2_AB_CaMKIIp * Ca
440. Ca binding to CamR_Ca2_AC_CaMKIIp site B : CamR_Ca2_AC_CaMKIIp + Ca => CamR_Ca3_ABC_CaMKIIp
   rate = Spine * K_Cam_Ca_on * CamR_Ca2_AC_CaMKIIp * Ca
441. Ca binding to CamR_Ca2_AC_CaMKIIp site D : CamR_Ca2_AC_CaMKIIp + Ca => CamR_Ca3_ACD_CaMKIIp
   rate = Spine * K_Cam_Ca_on * CamR_Ca2_AC_CaMKIIp * Ca
442. Ca binding to CamR_Ca2_AD_CaMKIIp site B : CamR_Ca2_AD_CaMKIIp + Ca => CamR_Ca3_ABD_CaMKIIp
   rate = Spine * K_Cam_Ca_on * CamR_Ca2_AD_CaMKIIp * Ca
443. Ca binding to CamR_Ca2_AD_CaMKIIp site C : CamR_Ca2_AD_CaMKIIp + Ca => CamR_Ca3_ACD_CaMKIIp
   rate = Spine * K_Cam_Ca_on * CamR_Ca2_AD_CaMKIIp * Ca
444. Ca binding to CamR_Ca2_BC_CaMKIIp site A : CamR_Ca2_BC_CaMKIIp + Ca => CamR_Ca3_ABC_CaMKIIp
   rate = Spine * K_Cam_Ca_on * CamR_Ca2_BC_CaMKIIp * Ca
445. Ca binding to CamR_Ca2_BC_CaMKIIp site D : CamR_Ca2_BC_CaMKIIp + Ca => CamR_Ca3_BCD_CaMKIIp
   rate = Spine * K_Cam_Ca_on * CamR_Ca2_BC_CaMKIIp * Ca
446. Ca binding to CamR_Ca2_BD_CaMKIIp site A : CamR_Ca2_BD_CaMKIIp + Ca => CamR_Ca3_ABD_CaMKIIp
   rate = Spine * K_Cam_Ca_on * CamR_Ca2_BD_CaMKIIp * Ca
447. Ca binding to CamR_Ca2_BD_CaMKIIp site C : CamR_Ca2_BD_CaMKIIp + Ca => CamR_Ca3_BCD_CaMKIIp
   rate = Spine * K_Cam_Ca_on * CamR_Ca2_BD_CaMKIIp * Ca
448. Ca binding to CamR_Ca2_CD_CaMKIIp site A : CamR_Ca2_CD_CaMKIIp + Ca => CamR_Ca3_ACD_CaMKIIp
   rate = Spine * K_Cam_Ca_on * CamR_Ca2_CD_CaMKIIp * Ca
449. Ca binding to CamR_Ca2_CD_CaMKIIp site B : CamR_Ca2_CD_CaMKIIp + Ca => CamR_Ca3_BCD_CaMKIIp
   rate = Spine * K_Cam_Ca_on * CamR_Ca2_CD_CaMKIIp * Ca
450. Ca dissociating from CamR_Ca3_ABC_CaMKIIp site C : CamR_Ca3_ABC_CaMKIIp => CamR_Ca2_AB_CaMKIIp + Ca
   rate = Spine * K_CamR_Ca_C_off * CamR_Ca3_ABC_CaMKIIp
451. Ca dissociating from CamR_Ca3_ABC_CaMKIIp site B : CamR_Ca3_ABC_CaMKIIp => CamR_Ca2_AC_CaMKIIp + Ca
   rate = Spine * K_CamR_Ca_B_off * CamR_Ca3_ABC_CaMKIIp
452. Ca dissociating from CamR_Ca3_ABC_CaMKIIp site A : CamR_Ca3_ABC_CaMKIIp => CamR_Ca2_BC_CaMKIIp + Ca
   rate = Spine * K_CamR_Ca_A_off * CamR_Ca3_ABC_CaMKIIp
453. Ca dissociating from CamR_Ca3_ABD_CaMKIIp site D : CamR_Ca3_ABD_CaMKIIp => CamR_Ca2_AB_CaMKIIp + Ca
   rate = Spine * K_CamR_Ca_D_off * CamR_Ca3_ABD_CaMKIIp
454. Ca dissociating from CamR_Ca3_ABD_CaMKIIp site B : CamR_Ca3_ABD_CaMKIIp => CamR_Ca2_AD_CaMKIIp + Ca
   rate = Spine * K_CamR_Ca_B_off * CamR_Ca3_ABD_CaMKIIp
455. Ca dissociating from CamR_Ca3_ABD_CaMKIIp site A : CamR_Ca3_ABD_CaMKIIp => CamR_Ca2_BD_CaMKIIp + Ca
   rate = Spine * K_CamR_Ca_A_off * CamR_Ca3_ABD_CaMKIIp
456. Ca dissociating from CamR_Ca3_ACD_CaMKIIp site D : CamR_Ca3_ACD_CaMKIIp => CamR_Ca2_AC_CaMKIIp + Ca
   rate = Spine * K_CamR_Ca_D_off * CamR_Ca3_ACD_CaMKIIp
457. Ca dissociating from CamR_Ca3_ACD_CaMKIIp site C : CamR_Ca3_ACD_CaMKIIp => CamR_Ca2_AD_CaMKIIp + Ca
   rate = Spine * K_CamR_Ca_C_off * CamR_Ca3_ACD_CaMKIIp
458. Ca dissociating from CamR_Ca3_ACD_CaMKIIp site A : CamR_Ca3_ACD_CaMKIIp => CamR_Ca2_CD_CaMKIIp + Ca
   rate = Spine * K_CamR_Ca_A_off * CamR_Ca3_ACD_CaMKIIp
459. Ca dissociating from CamR_Ca3_BCD_CaMKIIp site D : CamR_Ca3_BCD_CaMKIIp => CamR_Ca2_BC_CaMKIIp + Ca
   rate = Spine * K_CamR_Ca_D_off * CamR_Ca3_BCD_CaMKIIp
460. Ca dissociating from CamR_Ca3_BCD_CaMKIIp site C : CamR_Ca3_BCD_CaMKIIp => CamR_Ca2_BD_CaMKIIp + Ca
   rate = Spine * K_CamR_Ca_C_off * CamR_Ca3_BCD_CaMKIIp
461. Ca dissociating from CamR_Ca3_BCD_CaMKIIp site B : CamR_Ca3_BCD_CaMKIIp => CamR_Ca2_CD_CaMKIIp + Ca
   rate = Spine * K_CamR_Ca_B_off * CamR_Ca3_BCD_CaMKIIp
462. Ca binding to CamR_Ca3_BCD_CaMKIIp site A : CamR_Ca3_BCD_CaMKIIp + Ca => CamR_Ca4_ABCD_CaMKIIp
   rate = Spine * K_Cam_Ca_on * CamR_Ca3_BCD_CaMKIIp * Ca
463. Ca binding to CamR_Ca3_ACD_CaMKIIp site B : CamR_Ca3_ACD_CaMKIIp + Ca => CamR_Ca4_ABCD_CaMKIIp
   rate = Spine * K_Cam_Ca_on * CamR_Ca3_ACD_CaMKIIp * Ca
464. Ca binding to CamR_Ca3_ABD_CaMKIIp site C : CamR_Ca3_ABD_CaMKIIp + Ca => CamR_Ca4_ABCD_CaMKIIp
   rate = Spine * K_Cam_Ca_on * CamR_Ca3_ABD_CaMKIIp * Ca
465. Ca binding to CamR_Ca3_ABC_CaMKIIp site D : CamR_Ca3_ABC_CaMKIIp + Ca => CamR_Ca4_ABCD_CaMKIIp
   rate = Spine * K_Cam_Ca_on * CamR_Ca3_ABC_CaMKIIp * Ca
466. Ca dissociating from CamR_Ca4_ABCD_CaMKIIp site A : CamR_Ca4_ABCD_CaMKIIp => CamR_Ca3_BCD_CaMKIIp + Ca
   rate = Spine * K_CamR_Ca_A_off * CamR_Ca4_ABCD_CaMKIIp
467. Ca dissociating from CamR_Ca4_ABCD_CaMKIIp site B : CamR_Ca4_ABCD_CaMKIIp => CamR_Ca3_ACD_CaMKIIp + Ca
   rate = Spine * K_CamR_Ca_B_off * CamR_Ca4_ABCD_CaMKIIp
468. Ca dissociating from CamR_Ca4_ABCD_CaMKIIp site C : CamR_Ca4_ABCD_CaMKIIp => CamR_Ca3_ABD_CaMKIIp + Ca
   rate = Spine * K_CamR_Ca_C_off * CamR_Ca4_ABCD_CaMKIIp
469. Ca dissociating from CamR_Ca4_ABCD_CaMKIIp site D : CamR_Ca4_ABCD_CaMKIIp => CamR_Ca3_ABC_CaMKIIp + Ca
   rate = Spine * K_CamR_Ca_D_off * CamR_Ca4_ABCD_CaMKIIp
470. D binding to PKA : D + PKA => D_PKA
   rate = Spine * K_D_PKA_on * D * PKA
471. D dissociating from D_PKA  : D_PKA => D + PKA
   rate = Spine * K_D_PKA_off * D_PKA
472. Dp dissociating from D_PKA : D_PKA => Dp + PKA
   rate = Spine * K_D_PKA_off_p * D_PKA
473. Dp binding to CamR_PP2B : Dp + CamR_PP2B => Dp_CamR_PP2B
   rate = Spine * K_CamR_PP2B_Dp_on * Dp * CamR_PP2B
474. Dp dissociating from Dp_CamR_PP2B : Dp_CamR_PP2B => Dp + CamR_PP2B
   rate = Spine * K_CamR_PP2B_Dp_off * Dp_CamR_PP2B
475. D dissociating from Dp_CamR_PP2B : Dp_CamR_PP2B => D + CamR_PP2B
   rate = Spine * K_CamR_PP2B_D_off * Dp_CamR_PP2B
476. Dp binding to CamR_Ca1_A_PP2B : Dp + CamR_Ca1_A_PP2B => Dp_CamR_Ca1_A_PP2B
   rate = Spine * K_CamR_PP2B_Dp_on * Dp * CamR_Ca1_A_PP2B
477. Dp dissociating from Dp_CamR_Ca1_A_PP2B : Dp_CamR_Ca1_A_PP2B => Dp + CamR_Ca1_A_PP2B
   rate = Spine * K_CamR_PP2B_Dp_off * Dp_CamR_Ca1_A_PP2B
478. D dissociating from Dp_CamR_Ca1_A_PP2B : Dp_CamR_Ca1_A_PP2B => D + CamR_Ca1_A_PP2B
   rate = Spine * K_CamR_PP2B_D_off * Dp_CamR_Ca1_A_PP2B
479. Dp binding to CamR_Ca1_B_PP2B : Dp + CamR_Ca1_B_PP2B => Dp_CamR_Ca1_B_PP2B
   rate = Spine * K_CamR_PP2B_Dp_on * Dp * CamR_Ca1_B_PP2B
480. Dp dissociating from Dp_CamR_Ca1_B_PP2B : Dp_CamR_Ca1_B_PP2B => Dp + CamR_Ca1_B_PP2B
   rate = Spine * K_CamR_PP2B_Dp_off * Dp_CamR_Ca1_B_PP2B
481. D dissociating from Dp_CamR_Ca1_B_PP2B : Dp_CamR_Ca1_B_PP2B => D + CamR_Ca1_B_PP2B
   rate = Spine * K_CamR_PP2B_D_off * Dp_CamR_Ca1_B_PP2B
482. Dp binding to CamR_Ca1_C_PP2B : Dp + CamR_Ca1_C_PP2B => Dp_CamR_Ca1_C_PP2B
   rate = Spine * K_CamR_PP2B_Dp_on * Dp * CamR_Ca1_C_PP2B
483. Dp dissociating from Dp_CamR_Ca1_C_PP2B : Dp_CamR_Ca1_C_PP2B => Dp + CamR_Ca1_C_PP2B
   rate = Spine * K_CamR_PP2B_Dp_off * Dp_CamR_Ca1_C_PP2B
484. D dissociating from Dp_CamR_Ca1_C_PP2B : Dp_CamR_Ca1_C_PP2B => D + CamR_Ca1_C_PP2B
   rate = Spine * K_CamR_PP2B_D_off * Dp_CamR_Ca1_C_PP2B
485. Dp binding to CamR_Ca1_D_PP2B: Dp + CamR_Ca1_D_PP2B => Dp_CamR_Ca1_D_PP2B
   rate = Spine * K_CamR_PP2B_Dp_on * Dp * CamR_Ca1_D_PP2B
486. Dp dissociating from Dp_CamR_Ca1_D_PP2B : Dp_CamR_Ca1_D_PP2B => Dp + CamR_Ca1_D_PP2B
   rate = Spine * K_CamR_PP2B_Dp_off * Dp_CamR_Ca1_D_PP2B
487. D dissociating from Dp_CamR_Ca1_D_PP2B : Dp_CamR_Ca1_D_PP2B => D + CamR_Ca1_D_PP2B
   rate = Spine * K_CamR_PP2B_D_off * Dp_CamR_Ca1_D_PP2B
488. Dp binding to CamR_Ca2_AB_PP2B : Dp + CamR_Ca2_AB_PP2B => Dp_CamR_Ca2_AB_PP2B
   rate = Spine * K_CamR_PP2B_Dp_on * Dp * CamR_Ca2_AB_PP2B
489. Dp dissociating from Dp_CamR_Ca2_AB_PP2B : Dp_CamR_Ca2_AB_PP2B => Dp + CamR_Ca2_AB_PP2B
   rate = Spine * K_CamR_PP2B_Dp_off * Dp_CamR_Ca2_AB_PP2B
490. D dissociating from Dp_CamR_Ca2_AB_PP2B : Dp_CamR_Ca2_AB_PP2B => D + CamR_Ca2_AB_PP2B
   rate = Spine * K_CamR_PP2B_D_off * Dp_CamR_Ca2_AB_PP2B
491. Dp binding to CamR_Ca2_AC_PP2B : Dp + CamR_Ca2_AC_PP2B => Dp_CamR_Ca2_AC_PP2B
   rate = Spine * K_CamR_PP2B_Dp_on * Dp * CamR_Ca2_AC_PP2B
492. Dp dissociating from Dp_CamR_Ca2_AC_PP2B : Dp_CamR_Ca2_AC_PP2B => Dp + CamR_Ca2_AC_PP2B
   rate = Spine * K_CamR_PP2B_Dp_off * Dp_CamR_Ca2_AC_PP2B
493. D dissociating from Dp_CamR_Ca2_AC_PP2B : Dp_CamR_Ca2_AC_PP2B => D + CamR_Ca2_AC_PP2B
   rate = Spine * K_CamR_PP2B_D_off * Dp_CamR_Ca2_AC_PP2B
494. Dp binding to CamR_Ca2_AD_PP2B : Dp + CamR_Ca2_AD_PP2B => Dp_CamR_Ca2_AD_PP2B
   rate = Spine * K_CamR_PP2B_Dp_on * Dp * CamR_Ca2_AD_PP2B
495. Dp dissociating from Dp_CamR_Ca2_AD_PP2B : Dp_CamR_Ca2_AD_PP2B => Dp + CamR_Ca2_AD_PP2B
   rate = Spine * K_CamR_PP2B_Dp_off * Dp_CamR_Ca2_AD_PP2B
496. D dissociating from Dp_CamR_Ca2_AD_PP2B : Dp_CamR_Ca2_AD_PP2B => D + CamR_Ca2_AD_PP2B
   rate = Spine * K_CamR_PP2B_D_off * Dp_CamR_Ca2_AD_PP2B
497. Dp binding to CamR_Ca2_BC_PP2B : Dp + CamR_Ca2_BC_PP2B => Dp_CamR_Ca2_BC_PP2B
   rate = Spine * K_CamR_PP2B_Dp_on * Dp * CamR_Ca2_BC_PP2B
498. Dp dissociating from Dp_CamR_Ca2_BC_PP2B : Dp_CamR_Ca2_BC_PP2B => Dp + CamR_Ca2_BC_PP2B
   rate = Spine * K_CamR_PP2B_Dp_off * Dp_CamR_Ca2_BC_PP2B
499. D dissociating from Dp_CamR_Ca2_BC_PP2B : Dp_CamR_Ca2_BC_PP2B => D + CamR_Ca2_BC_PP2B
   rate = Spine * K_CamR_PP2B_D_off * Dp_CamR_Ca2_BC_PP2B
500. Dp binding to CamR_Ca2_BD_PP2B : Dp + CamR_Ca2_BD_PP2B => Dp_CamR_Ca2_BD_PP2B
   rate = Spine * K_CamR_PP2B_Dp_on * Dp * CamR_Ca2_BD_PP2B
501. Dp dissociating from Dp_CamR_Ca2_BD_PP2B : Dp_CamR_Ca2_BD_PP2B => Dp + CamR_Ca2_BD_PP2B
   rate = Spine * K_CamR_PP2B_Dp_off * Dp_CamR_Ca2_BD_PP2B
502. D dissociating from Dp_CamR_Ca2_BD_PP2B : Dp_CamR_Ca2_BD_PP2B => D + CamR_Ca2_BD_PP2B
   rate = Spine * K_CamR_PP2B_D_off * Dp_CamR_Ca2_BD_PP2B
503. Dp binding to CamR_Ca2_CD_PP2B : Dp + CamR_Ca2_CD_PP2B => Dp_CamR_Ca2_CD_PP2B
   rate = Spine * K_CamR_PP2B_Dp_on * Dp * CamR_Ca2_CD_PP2B
504. Dp dissociating from Dp_CamR_Ca2_CD_PP2B : Dp_CamR_Ca2_CD_PP2B => Dp + CamR_Ca2_CD_PP2B
   rate = Spine * K_CamR_PP2B_Dp_off * Dp_CamR_Ca2_CD_PP2B
505. D dissociating from Dp_CamR_Ca2_CD_PP2B : Dp_CamR_Ca2_CD_PP2B => D + CamR_Ca2_CD_PP2B
   rate = Spine * K_CamR_PP2B_D_off * Dp_CamR_Ca2_CD_PP2B
506. Dp binding to CamR_Ca3_ABC_PP2B : Dp + CamR_Ca3_ABC_PP2B => Dp_CamR_Ca3_ABC_PP2B
   rate = Spine * K_CamR_PP2B_Dp_on * Dp * CamR_Ca3_ABC_PP2B
507. Dp dissociating from Dp_CamR_Ca3_ABC_PP2B : Dp_CamR_Ca3_ABC_PP2B => Dp + CamR_Ca3_ABC_PP2B
   rate = Spine * K_CamR_PP2B_Dp_off * Dp_CamR_Ca3_ABC_PP2B
508. D dissociating from Dp_CamR_Ca3_ABC_PP2B : Dp_CamR_Ca3_ABC_PP2B => D + CamR_Ca3_ABC_PP2B
   rate = Spine * K_CamR_PP2B_D_off * Dp_CamR_Ca3_ABC_PP2B
509. Dp binding to CamR_Ca3_ABD_PP2B : Dp + CamR_Ca3_ABD_PP2B => Dp_CamR_Ca3_ABD_PP2B
   rate = Spine * K_CamR_PP2B_Dp_on * Dp * CamR_Ca3_ABD_PP2B
510. Dp dissociating from Dp_CamR_Ca3_ABD_PP2B : Dp_CamR_Ca3_ABD_PP2B => Dp + CamR_Ca3_ABD_PP2B
   rate = Spine * K_CamR_PP2B_Dp_off * Dp_CamR_Ca3_ABD_PP2B
511. D dissociating from Dp_CamR_Ca3_ABD_PP2B : Dp_CamR_Ca3_ABD_PP2B => D + CamR_Ca3_ABD_PP2B
   rate = Spine * K_CamR_PP2B_D_off * Dp_CamR_Ca3_ABD_PP2B
512. Dp binding to CamR_Ca3_ACD_PP2B : Dp + CamR_Ca3_ACD_PP2B => Dp_CamR_Ca3_ACD_PP2B
   rate = Spine * K_CamR_PP2B_Dp_on * Dp * CamR_Ca3_ACD_PP2B
513. Dp dissociating from Dp_CamR_Ca3_ACD_PP2B : Dp_CamR_Ca3_ACD_PP2B => Dp + CamR_Ca3_ACD_PP2B
   rate = Spine * K_CamR_PP2B_Dp_off * Dp_CamR_Ca3_ACD_PP2B
514. D dissociating from Dp_CamR_Ca3_ACD_PP2B : Dp_CamR_Ca3_ACD_PP2B => D + CamR_Ca3_ACD_PP2B
   rate = Spine * K_CamR_PP2B_D_off * Dp_CamR_Ca3_ACD_PP2B
515. Dp binding to CamR_Ca3_BCD_PP2B : Dp + CamR_Ca3_BCD_PP2B => Dp_CamR_Ca3_BCD_PP2B
   rate = Spine * K_CamR_PP2B_Dp_on * Dp * CamR_Ca3_BCD_PP2B
516. Dp dissociating from Dp_CamR_Ca3_BCD_PP2B : Dp_CamR_Ca3_BCD_PP2B => Dp + CamR_Ca3_BCD_PP2B
   rate = Spine * K_CamR_PP2B_Dp_off * Dp_CamR_Ca3_BCD_PP2B
517. D dissociating from Dp_CamR_Ca3_BCD_PP2B : Dp_CamR_Ca3_BCD_PP2B => D + CamR_Ca3_BCD_PP2B
   rate = Spine * K_CamR_PP2B_D_off * Dp_CamR_Ca3_BCD_PP2B
518. Dp binding to CamR_Ca4_ABCD_PP2B : Dp + CamR_Ca4_ABCD_PP2B => Dp_CamR_Ca4_ABCD_PP2B
   rate = Spine * K_CamR_PP2B_Dp_on * Dp * CamR_Ca4_ABCD_PP2B

This is Li2012 Calcium mediated synaptic plasticity (BioModels BIOMD0000000628).

Organism: Mammalia
Publication: PMID 22962589
Annotated as: KEGG ko04720, Reactome REACT_9053.2, GO:1900271, GO:1900452, GO:0048167

Li2012 Calcium mediated synaptic plasticity
This model is an extension of BIOMD0000000183.
This model is described in the article:
Calcium input frequency, duration and amplitude differentially modulate the relative activation of calcineurin and CaMKII.
Li L, Stefan MI, Le Novère N.
PLoS ONE 2012; 7(9): e43810
Abstract:
NMDA receptor dependent long-term potentiation (LTP) and long-term depression (LTD) are two prominent forms of synaptic plasticity, both of which are triggered by post-synaptic calcium elevation. To understand how calcium selectively stimulates two opposing processes, we developed a detailed computational model and performed simulations with different calcium input frequencies, amplitudes, and durations. We show that with a total amount of calcium ions kept constant, high frequencies of calcium pulses stimulate calmodulin more efficiently. Calcium input activates both calcineurin and Ca(2+)/calmodulin-dependent protein kinase II (CaMKII) at all frequencies, but increased frequencies shift the relative activation from calcineurin to CaMKII. Irrespective of amplitude and duration of the inputs, the total amount of calcium ions injected adjusts the sensitivity of the system to calcium input frequencies. At a given frequency, the quantity of CaMKII activated is proportional to the total amount of calcium. Thus, an input of a small amount of calcium at high frequencies can induce the same activation of CaMKII as a larger amount, at lower frequencies. Finally, the extent of activation of CaMKII signals with high calcium frequency is further controlled by other factors, including the availability of calmodulin, and by the potency of phosphatase inhibitors. (part 3 of 4)